chlorophyll a degradation II

Organism: Arabidopsis thaliana
Source: AraCyc 15.0

Reactions in order:
1. chlorophyll a + 3 H+ => pheophytin a + Mg2+ (EC 4.99.1.10; RXN-8378)
   no enzyme is linked to this step in the database
2. pheophytin a + H2O => pheophorbide a + phytol + 2 H+ (EC 3.1.1.14; RXN-8357)
   enzyme: chlorophyllase, encoded by AT5G19850.1, AT5G38520.2, AT4G36530.2, AT4G25290.1; evidence: computational
   enzyme: pheophytinase a, encoded by AT5G13800.2; evidence: experimental, PMID 19304936. Note: Pheophytinase activity was tested using a maltose-binding-protein-tagged truncated version of PPH lacking the putative target peptide.
   enzyme: pheophytinase a, encoded by AT5G13800.3; evidence: computational
3. pheophorbide a + oxygen + 2 reduced ferredoxin [iron-sulfur] cluster + 2 H+ => epoxypheophorbide a + H2O + 2 oxidized ferredoxin [iron-sulfur] cluster (RXN-17252)
   part of the overall reaction pheophorbide a + oxygen + 2 reduced ferredoxin [iron-sulfur] cluster + 2 H+ => red chlorophyll catabolite + 2 oxidized ferredoxin [iron-sulfur] cluster
   enzyme: pheophorbide a oxygenase, encoded by PAO (AT3G44880.1); located in chloroplast membrane; evidence: experimental, PMID 14657372
   enzyme: pheophorbide a oxygenase, encoded by AT4G25650.2, AT2G24820.1; evidence: computational
4. epoxypheophorbide a + H2O => red chlorophyll catabolite (RXN-17253; spontaneous)
   part of the overall reaction pheophorbide a + oxygen + 2 reduced ferredoxin [iron-sulfur] cluster + 2 H+ => red chlorophyll catabolite + 2 oxidized ferredoxin [iron-sulfur] cluster
   enzyme: pheophorbide a oxygenase, encoded by PAO (AT3G44880.1); located in chloroplast membrane; evidence: experimental, PMID 14657372
   enzyme: pheophorbide a oxygenase, encoded by AT4G25650.2, AT2G24820.1; evidence: computational
5. red chlorophyll catabolite + 2 reduced ferredoxin [iron-sulfur] cluster + 2 H+ => primary fluorescent chlorophyll catabolite + 2 oxidized ferredoxin [iron-sulfur] cluster (EC 1.3.7.12; RXN-7741)
   enzyme: red chlorophyll catabolite reductase, encoded by RCCR (AT4G37000.1); evidence: experimental, PMID 10743659

Genes (10): AT5G19850, AT5G38520, AT4G36530, PPH, AT4G25290, ACD1, ACD1-LIKE, TIC55-II, ACD2, FdC1

Identifier: PWY-6927
Pathway class: Chlorophyll a Degradation
Linked pathways: chlorophyll a -> chlorophyll cycle; phytol -> phytol salvage pathway
Evidence: author statement, experimental
References: PMID 16448336, 19304932, 17996203, 19304936, 21934147, 20727617

Summary:
General Background

Chlorophyll degradation, corresponding to the loss of green color, is an integral part of leaf senescence and fruit ripening [PMID 16113212, 15012204, 10767575, 12675736]. Chlorophyll degradation may follow one of two routes, likely depending on the physiogical context in which it occurs. This pathway, chlorophyll a degradation II, begins in the chloroplast and may be the primary route for chlorophyll degradation in senescing leaves in Arabidopsis thaliana col and other species, such as broccoli (Brassica oleracea) [PMID 19304936, 20727617]. Meanwhile, the chlorophyll a degradation I pathway may be cytosolic and may operate during fruit senescence and in response to pathogens and wounding [PMID 15598807, 18633118].

Both of these pathways appear to lead to the production of a colourless, blue-fluorescing intermediate (primary fluorescent chlorophyll catabolite or pFCC) via the formation of a red chlorophyll catabolite (RCC). Following export of pFCC from the chloroplast, the final steps of chlorophyll catabolism are species-specific and involve a diversity of modifications of pFCC before the catabolites are finally stored in the vacuole in the form of a nonfluorescent chlorophyll catabolite, or NCCs [PMID 15012204, 16448336]. NCCs share a common tetrapyrrolic skeleton with an oxygenolytically opened porphyrin macrocycle, with peripheral, species-specific modification at several side chains within different NCCs. The final conversion of modified FCCs to NCCs is a non-enzymatic reaction catalyzed by the acidic vacuolar pH.

About This Pathway

In this route of chlorophyll degradation, the magnesium is removed from chlorophyll a prior to the dephytylation step. The first enzyme in this pathway has not been discovered to date, but the pheophyinase (PPH) enzyme catalyzing the second reaction in Arabidopsis thaliana col has been identified and characterized [PMID 19304936]. Evidence for this alternative route was collected after it was observed that the two chlorophyllases that catalyze the first step of the chlorophyll a degradation I variant pathway are not required for chlorophyll breakdown during leaf senescence in Arabidopsis thaliana col [PMID 17996203]. It was also noted that PPH transcript levels are upregulated in senescing Arabidopsis leaves [PMID 19304936].

The next two steps, which are shared by both variant pathways, are decisive in the loss of green colour. The ring-opening of, and production of the first identifiable colourless product pFCC from pheophorbide a requires two proteins from gerontoplasts membranes and stroma. Opening of the ring through oxygenolysis of pheophorbide a is catalyzed by the membrane-localized, nonheme iron-containing monooxygenase, pheophorbide a oxygenase (PaO) which yields red bilin RCC. This compound is channeled to RCCR which further reduces it to form pFCC. Both enzymes use reduced ferredoxin as immediate electron donor [PMID 15012204].
